Thr-tRNA(Thr)
Type: small molecule
Organism: Homo sapiens
Identifier: CHEBI:29163

Curated causal relations that act on it:
TARS1 (Threonine--tRNA ligase 1, cytoplasmic) up-regulates the quantity of Thr-tRNA(Thr) (small molecule) by chemical modification.
  Evidence (PMID 25824639; Homo sapiens): Here we show, using X-ray crystal structures and functional analyses, that a single molecule of borrelidin simultaneously occupies four distinct subsites within the catalytic domain of bacterial and human ThrRSs. These include the three substrate-binding sites for amino acid, ATP and tRNA associated with aminoacylation, and a fourth 'orthogonal' subsite created as a consequence of binding.

tRNA(Thr) (small molecule) up-regulates the quantity of Thr-tRNA(Thr) (small molecule) as its precursor.
  Evidence (PMID 25824639; Homo sapiens): Here we show, using X-ray crystal structures and functional analyses, that a single molecule of borrelidin simultaneously occupies four distinct subsites within the catalytic domain of bacterial and human ThrRSs. These include the three substrate-binding sites for amino acid, ATP and tRNA associated with aminoacylation, and a fourth 'orthogonal' subsite created as a consequence of binding.

threonine (small molecule) up-regulates the quantity of Thr-tRNA(Thr) (small molecule) as its precursor.
  Evidence (PMID 25824639; Homo sapiens): Here we show, using X-ray crystal structures and functional analyses, that a single molecule of borrelidin simultaneously occupies four distinct subsites within the catalytic domain of bacterial and human ThrRSs. These include the three substrate-binding sites for amino acid, ATP and tRNA associated with aminoacylation, and a fourth 'orthogonal' subsite created as a consequence of binding.

EEF1A1 (Elongation factor 1-alpha 1) up-regulates Thr-tRNA(Thr) (small molecule) by relocalization.
  Evidence (PMID 23699257; Homo sapiens): During protein synthesis, eEF1A binds to and delivers aminoacylated tRNAs (aa-tRNAs) to the elongating ribosome (Fig. 1). GTP bound to eEF1A is hydrolyzed upon codon-anticodon match between an aa-tRNA in the A site of the ribosome and mRNA bound to the ribosome.

EEF1A1P5 (Putative elongation factor 1-alpha-like 3) up-regulates Thr-tRNA(Thr) (small molecule) by relocalization.
  Evidence (PMID 23699257; Homo sapiens): During protein synthesis, eEF1A binds to and delivers aminoacylated tRNAs (aa-tRNAs) to the elongating ribosome (Fig. 1). GTP bound to eEF1A is hydrolyzed upon codon-anticodon match between an aa-tRNA in the A site of the ribosome and mRNA bound to the ribosome.

EEF1A2 (Elongation factor 1-alpha 2) up-regulates Thr-tRNA(Thr) (small molecule) by relocalization.
  Evidence (PMID 23699257; Homo sapiens): During protein synthesis, eEF1A binds to and delivers aminoacylated tRNAs (aa-tRNAs) to the elongating ribosome (Fig. 1). GTP bound to eEF1A is hydrolyzed upon codon-anticodon match between an aa-tRNA in the A site of the ribosome and mRNA bound to the ribosome.